Mechanisms of trained immunity induced by several sterile danger signals
Trained immunity induced by DAMPs and LAMPs in chronic inflammatory diseases. Hee Young Kim, et al. Exp Mol Med. 2025 Oct;57(10). PMC12586657, F2

The major mechanisms underlying trained immunity involve metabolic and epigenetic reprogramming. Trained immunity induced by PAMPs (for example, β-glucan, BCG) enhances glycolysis through mTOR–HIF-1α signaling and initiates epigenetic modifications via markers such as H3K4me1, H3K4me3, H3K27ac or DNA methylation. Recent studies have demonstrated that several endogenous molecules (for example, oxLDL, PL(a), IS, heme), as well as the WD, can induce trained immunity. oxLDL elevates glycolysis and OXPHOS via mTOR–HIF-1α signaling, similar to PAMPs, while promoting epigenetic reprogramming through histone modifications. IS enhances glycolysis and OXPHOS through mTOR signaling and induces epigenetic reprogramming via the AhR–AA pathway. Heme drives trained immunity through Syk/JNK signaling. In addition, catecholamines and aldosterone induce trained immunity through the β-adrenergic receptor–cAMP–PKA pathway and the MR pathway, respectively. Hyperglycemia and high-salt diets modulate metabolic reprogramming, with hyperglycemia contributing to metabolic shifts and high salt downregulating NR4a. PL(a), Lipoprotein (a). The figure was created using BioRender.com

Possible Homo sapiens genes, matched automatically to the figure's text: TLR2, TLR4, CD36, IGF1R, AHR, MTOR, SYK, ALOX5, ALOX5AP, AR
